Characterised fungal biosynthetic genes: HC-toxin (FunBGCs)

Organism: Bipolaris zeicola SB111

Genes, in cluster order
- TOXE (AAD13811.1; 441 aa, +): transcription factor TOXE

References: PMID 9894916, PMID 11698648